LZTR1
Type: protein
Organism: Homo sapiens
Identifier: Q8N653
Protein name: Leucine-zipper-like transcriptional regulator 1

Curated causal relations that act on it:
CUL3 (Cullin-3) up-regulates the activity of LZTR1 by binding.
  Evidence (PMID 31337872; Homo sapiens, HEK-293 cell): Leucine zipper-like transcriptional regulator 1 (LZTR1) encodes a member of the BTB-Kelch superfamily, which interacts with the Cullin3 (CUL3)-based E3 ubiquitin ligase complex.

TNF (Tumor necrosis factor) destabilizes LZTR1 (indirect).
  Evidence (PMID 16356934; Homo sapiens): Induction of Apoptosis by Staurosporine, TNFα, and TRAIL Induces Degradation of LZTR-1 by Caspase- and Proteasome-dependent Pathways